iYS854: Intracellular source/sink
Organism: Staphylococcus aureus subsp. aureus USA300_TCH1516
4 reactions and 2 genes.

reaction | equation | compartment | EC | gene rule | PMID
GcvH-L complex formation | -> GcvH protein | cytosol | - | USA300HOU_RS04375 | -
GcvH-L complex formation | -> Gcvh-L protein | cytosol | - | USA300HOU_RS01725 | -
Boundary reactions, cytosol, both ways: Apoprotein; [2Fe-1S] desulfurated iron-sulfur cluster.